Relations of Homo sapiens ZNF850 in Comparative Toxicogenomics Database, through Pathway Commons
Gene-to-gene relations here were derived automatically, often by joining two papers through a shared chemical. They need not mean that one gene acts on the other.

ZNF850 has its expression controlled by NOG [PMID 27188386].
ZNF850 is affected by aflatoxin B1 [PMID 32234424]; all-trans-retinoic acid [PMID 21934132]; benzo[a]pyrene [PMID 32234424]; cyclosporin A [PMID 27989131]; dorsomorphin [PMID 27188386]; folic acid [PMID 21867686]; perfluorohexanesulfonic acid [PMID 25812627]; perfluorononanoic acid [PMID 25812627]; perfluorooctane-1-sulfonic acid [PMID 25812627]; perfluorooctanoic acid [PMID 25812627, 27614199]; phenylmercury acetate [PMID 26272509, 27188386]; propanal [PMID 26079696]; quercetin [PMID 21632981]; sunitinib [PMID 31533062]; valproic acid [PMID 23179753, 28001369].